# Calcium-independent phospholipase A2-gamma (gene PNPLA8, UniProt Q8K1N1, HMDBP13919); also called Intracellular membrane-associated calcium-independent phospholipase A2 gamma, Patatin-like phospholipase domain-containing protein 8, iPLA2-gamma

Organism: Mus musculus
EC: 3.1.1.-, 3.1.1.5
Specific function: Calcium-independent phospholipase A2, which promotes cellular membrane hydrolysis and prostaglandin production. Catalyzes the hydrolysis of the sn-2 position of glycerophospholipids, phosphytidylserine and to a lower extent phosphatidylcholine. Cleaves membrane phospholipids. Participates in the generation of lipid second messengers through the mobilization of arachidonic acid in response to cellular stimuli. Synthesizes 2-arachidonoyl lysophosphatidylcholine, a key branch point metabolite in eicosanoid signaling. Participates in the lipid plasticity of myocardium, plays a role in the generation of signaling metabolites and has a prominent effect on the modulaton of energy storage and utilization (By similarity). Calcium-independent phospholipase A2, which catalyzes the hydrolysis of the sn-2 position of glycerophospholipids, PtdSer and to a lower extent PtdCho. Essential for maintaining efficient bioenergetic mitochondrial function through tailoring mitochondrial membrane lipid metabolism and composition (PubMed:17923475).
Domains: Patatin (PF01734)

## Reactions
2-lysophosphatidylcholine + Water = Glycerophosphocholine + a carboxylate (experimental data)

## Associated metabolites
Lysophosphatidylcholine

## Gene Ontology
Biological process: prostaglandin biosynthetic process; arachidonic acid secretion; phosphatidylethanolamine catabolic process; fatty acid metabolic process; lipid homeostasis; cell death; triglyceride homeostasis; linoleic acid metabolic process; arachidonic acid metabolic process; phosphatidylcholine catabolic process
Cellular component: endoplasmic reticulum membrane; integral to membrane; mitochondrial membrane; mitochondrion; peroxisome; membrane; peroxisomal membrane
Molecular function: lysophospholipase activity; phospholipase activity; calcium-independent phospholipase A2 activity; phosphatidyl phospholipase B activity

## References
PMID 15489334, PMID 16141072, PMID 10833412, PMID 21183079, PMID 23806337, PMID 17213206, PMID 17923475